MNXR207104: reaction in the MetaNetX namespace

Reaction: NADH + (25R)-3alpha,7alpha,12alpha-trihydroxy-5beta-cholestan-26-al = (24E)-3alpha,7alpha-dihydroxy-5beta-cholest-24-en-26-oyl-CoA + NAD(+)
Not balanced or not checked.
Compounds:
- NADH (MNXM10; chebi:57945), C21H27N7O14P2, charge -2, SMILES NC(=O)C1=CN([C@@H]2O[C@H](COP(=O)([O-])OP(=O)([O-])OC[C@H]3O[C@@H](N4C=NC5=C4N=CN=C5N)[C@H](O)[C@@H]3O)[C@@H](O)[C@H]2O)C=CC1
- (25R)-3alpha,7alpha,12alpha-trihydroxy-5beta-cholestan-26-al (MNXM730282; chebi:48940), C27H46O4, charge 0, SMILES C[C@H](CCC[C@@H](C)C=O)[C@H]1CC[C@H]2[C@@H]3[C@H](O)C[C@@H]4C[C@H](O)CC[C@]4(C)[C@H]3C[C@H](O)[C@]12C
- (24E)-3alpha,7alpha-dihydroxy-5beta-cholest-24-en-26-oyl-CoA (MNXM1104117; chebi:87700), C48H74N7O19P3S, charge -4, SMILES C/C(=C\CC[C@@H](C)[C@H]1CC[C@H]2[C@@H]3[C@H](O)C[C@@H]4C[C@H](O)CC[C@]4(C)[C@H]3CC[C@]12C)C(=O)SCCNC(=O)CCNC(=O)[C@H](O)C(C)(C)COP(=O)([O-])OP(=O)([O-])OC[C@H]1O[C@@H](N2C=NC3=C2N=CN=C3N)[C@H](O)[C@@H]1OP(=O)([O-])[O-]
- NAD(+) (MNXM8; chebi:57540), C21H26N7O14P2, charge -1, SMILES NC(=O)C1=CC=C[N+]([C@@H]2O[C@H](COP(=O)([O-])OP(=O)([O-])OC[C@H]3O[C@@H](N4C=NC5=C4N=CN=C5N)[C@H](O)[C@@H]3O)[C@@H](O)[C@H]2O)=C1

The same reaction in each source database:
- VMH r0626: Nicotinamide adenine dinucleotide + 3alpha,7alpha-Dihydroxy-5beta-cholest-24-enoyl-CoA => Nicotinamide adenine dinucleotide - reduced + 3alpha,7alpha,12alpha-trihydroxy-5beta-cholestan-26-al
